Pathway figure: Tibetan Medicine Duoxuekang Capsule Ameliorates High-Altitude Polycythemia Accompanied by Brain Injury
Paper: Tibetan Medicine Duoxuekang Capsule Ameliorates High-Altitude Polycythemia Accompanied by Brain Injury. Ke Chen, et al. Front Pharmacol. 2021;12:680636. PMC8144525, F8
Candidate Homo sapiens genes, from OCR of the figure and alias matching: EPO, RAF1, GRB2
Candidate Mus musculus genes, from OCR of the figure and alias matching: Epo, ras, Raf1, Grb2

Caption: Mechanism of activation of the RAS/MAPK signaling pathway by erythropoietin.
